lactose degradation III

Organisms with evidence: Aspergillus niger, Homo sapiens, Trichoderma reesei, Escherichia coli str. K-12 substr. MG1655, Sinorhizobium meliloti 1021
Source: MetaCyc

Identifier: BGALACT-PWY
Synonyms: lactose degradation 3
Pathway class: Lactose Degradation
Linked pathways: β-D-galactopyranose -> D-galactose degradation I (Leloir pathway)
Expected taxonomic range: Bacteria

Steps:
1. lactose + H2O => β-D-galactopyranose + D-glucopyranose (EC 3.2.1.108; BETAGALACTOSID-RXN)
   enzyme: lactose β-galactosidase [Aspergillus niger], encoded by lacA (P29853)
   enzyme: lactase [Homo sapiens], encoded by LCT (P09848); inhibited by phlorizin (competitive), tris (competitive); located in plasma membrane (sensu Animalia)
   enzyme: lactose galactohydrolase, gene not recorded (protein β-galactosidase subunit)
   enzyme: lactose β-galactosidase [Trichoderma reesei], encoded by bga1 (Q70SY0)
   enzyme: lactose galactohydrolase [Escherichia coli], encoded by lacZ (b0344); cofactors: Mg2+; inhibited by β-D-galactopyranose (competitive), a heavy metal ion, β-D-galactopyranosyl trimethylammonium bromide (competitive), a chelator, ethanolamine, ethylenediamine, (1/2,5,6)-2-(3-azibutylthio)-5,6-epoxy-3-cyclohexen-1-ol, isopropyl β-D-galactopyranoside, conduritol C cis-epoxide (competitive), propan-1-ol, 1-ethyl-3-(3-dimethylaminopropyl)-carbodiimide, 5-amino-5-deoxy-D-galactopyranoside, 2-mercaptoethanol, 2-aminogalactopyranose (competitive), phenyl-1-thio-β-D-galactopyranoside (competitive), cysteamine, 1,5-dideoxy-1,5-imino-D-galactitol, D-galactal (competitive), 2-phenylethyl β-D-thiogalactopyranoside, an alkylmercury, 2-deoxy-2-fluoro-β-D-galactopyranosyl fluoride, D-galactosylamine, o-nitrophenol β-thiogalactoside (competitive); located in cytosol
   enzyme: β-galactosidase [Sinorhizobium meliloti], encoded by LacZ

Genes (5): lacA, LCT, bga1, lacZ, LacZ
